Organism: Escherichia coli
Category: Metabolite Pathway / Drug Action

## Proteins
Penicillin-binding protein 1A (mrcA, P02918)

## Compounds and other labels in the diagram
D-Alanine; D-Aspartic acid; Ertapenem; Penicillin; Peptide

## Summary
Pivmecillinam is a 1-β methyl-carbapenem that is structurally related to beta-lactam antibiotics.5 It was first authorized for use in the US in November 2001 and in Europe in April 2002. Shown to be effective against a wide range of Gram-positive and Gram-negative aerobic and anaerobic bacteria, ertapenem is used to treat various bacterial infections. Pivmecillinam exhibits a bactericidal mode of action. It works by binding to and inhibiting bacterial penicillin-binding proteins (PBPs).5 In Escherichia coli, it has a strong affinity toward PBPs 1a, 1b, 2, 3, 4 and 5 with preferential binding to PBPs 2 and 3.5 Upon binding to PBPs, ertapenem inhibits bacterial cell wall synthesis by interfering with the lengthening and strengthening of the peptidoglycan portion of the cell wall, thereby inhibiting cell wall synthesis.

## References
PMID 29126136, PMID 32119447, PMID 3882429, PMID 9278503, PMID 16738553

Pathway: Pivmecillinam Action Pathway (SMP0175261, PW176952)